Compound: Renilla luciferin
KEGG compound C00982
Also called: Coelenterazine h; 2,8-Dibenzyl-6-(4-hydroxyphenyl)imidazo[1,2-a]pyrazin-3(7H)-one

[Properties]
- Formula: C26H21N3O2
- Exact mass: 407.1634
- Mol weight: 407.46

[Reactions]
- Renilla luciferin + Oxygen <=> Oxidized Renilla luciferin + CO2 (R03137, EC 1.13.12.5)
- 3'-Phosphoadenylyl sulfate + Renilla luciferin <=> Adenosine 3',5'-bisphosphate + Luciferyl sulfate (R03138, EC 2.8.2.10)

[Cross-references]
- CAS: 50909-86-9
- PubChem: 4230
- ChEBI: 16531
- J-GLOBAL: J482.416D
